Pathway figure: Classic and backdoor pathways of androgen biosynthesis in human sexual development
Paper: Classic and backdoor pathways of androgen biosynthesis in human sexual development. Hyun Gyung Lee, et al. Ann Pediatr Endocrinol Metab. 2022 Jun;27(2):83-89. PMC9260366, F2

Caption: Backdoor pathway of androgen biosynthesis. The backdoor route is similar to the classic route presented in , except for the sequential 5α- and 3α-reduction of 17OH-progesterone, first by 5αRed1 to 17OH-dihydroprogesterone, and then 3α-reduction by AKR1C2 or AKR1C4 to produce 17OH-allopregnanolone. P450c17 can catalyze 17, 20 lyase activity using 17OH-allopregnanolone as the substrate; this reaction produces androsterone, which can be catalyzed by testicular 17β-hydroxysteroid dehydrogenase type 3 (17βHSD3) or adrenal 17βHSD5 (AKR1C3) to produce androstanediol. Androstanediol may then undergo 3α-oxidization, probably mediated by 17βHSD6 (also called retinol dehydrogenase, RoDH), to produce the most active androgen, DHT. StAR, steroidogenic acute regulatory protein; DHEA, dehydroepiandrosterone; DHT, dihydrotestosterone; AKR, aldo-ketoreductase.
